Organism: Homo sapiens
EC: 3.6.5.-
Location: Cell membrane; Lipid-anchor; Cytoplasmic side (Potential)
General function: Involved in GTPase activity
Specific function: Binds GTP, GDP and GMP. Hydrolyzes GTP very efficiently; GDP rather than GMP is the major reaction product
Domains: GBP (PF02263), GBP_C (PF02841)

Associated metabolites:
Guanosine triphosphate

Gene Ontology:
Function: nucleotide binding; gtpase activity; gtp binding; guanyl ribonucleotide binding; guanyl nucleotide binding; nucleoside-triphosphatase activity; purine nucleotide binding; pyrophosphatase activity; hydrolase activity, acting on acid anhydrides, in phosphorus-containing anhydrides; hydrolase activity, acting on acid anhydrides; hydrolase activity; catalytic activity; binding

References:
PMID 14702039, PMID 15489334, PMID 16710414, PMID 17974005, PMID 1715024, PMID 8706832

Protein: Interferon-induced guanylate-binding protein 2 (gene GBP2, UniProt P32456, HMDBP08415, locus 1p22.2); also called GBP-2, GTP-binding protein 2, Guanine nucleotide-binding protein 2, HuGBP-2